Comparative Genomics of Mortierellaceae Provides Insights into Lipid Metabolism: Two Novel Types of Fatty Acid Synthase
Comparative Genomics of Mortierellaceae Provides Insights into Lipid Metabolism: Two Novel Types of Fatty Acid Synthase. Heng Zhao, et al. J Fungi (Basel). 2022 Sep;8(9):891. PMC9503022, F4

The polyunsaturated fatty acid synthesis mechanism in Mortierellaceae. EMP: Glycolytic pathway; TCA cycle: Tricarboxylic acid cycle; ME: Malate dehydrogenase; NADPH: Nicotinamide adenine dinucleotide phosphate; ACC: Acetyl-CoA carboxylase; ACL: ATP citrate (pro-S)-lyase; FAS: Fatty acid synthase; ELO2: Fatty acid elongase 2; Delta5: delta-5 desaturase; Delta6: delta-6 desaturase; Delta9: delta-9 desaturase; Delta12: delta-12 desaturase; ELOVL: Elongation of very long chain fatty acids protein.
